Candidate Homo sapiens genes, from OCR of the figure and alias matching: CYP24A1, CYP2R1, CYP27A1, CYP27B1, VDR

Caption: Genes encoding the enzymes involved in Vitamin D action and metabolic pathway
Paper: Effects of genetic polymorphisms in Vitamin D metabolic pathway on Vitamin D level and asthma control in South Indian patients with bronchial asthma. Manju Rajaram, et al. Lung India. 2019 Nov-Dec;36(6):483-491. PMC6852217, Figure 1
Pathway figure: Genes encoding the enzymes involved in Vitamin D action and metabolic pathway
